A mathematical model

Compartments: CCO-IN; CCO-CYTOSOL

Species
- 2-oxoglutarate [CCO-CYTOSOL]: symbol _2__45__KETOGLUTARATE_c; CHEBI:16810; cas 328-50-7; HMDB HMDB00208; PubChem 164533; KEGG C00026
- acetyl-CoA [CCO-CYTOSOL]: symbol ACETYL__45__COA_c; CHEBI:57288; cas 72-89-9; HMDB HMDB01206; PubChem 45266541; KEGG C00024
- ADP [CCO-CYTOSOL]: symbol ADP_c; CHEBI:456216; cas 58-64-0; HMDB HMDB01341; PubChem 7058055; KEGG C00008
- ATP [CCO-CYTOSOL]: symbol ATP_c; CHEBI:30616; cas 56-65-5; HMDB HMDB00538; PubChem 5461108; KEGG C00002
- an aminated amino group donor [CCO-CYTOSOL]: symbol Aminated__45__Amine__45__Donors_c
- CO2 [CCO-CYTOSOL]: symbol CARBON__45__DIOXIDE_c; CHEBI:16526; cas 124-38-9; HMDB HMDB01967; PubChem 280; KEGG C00011
- cis-aconitate [CCO-CYTOSOL]: symbol CIS__45__ACONITATE_c; CHEBI:16383; cas 585-84-2; HMDB HMDB00072; PubChem 5459816; KEGG C00417
- citrate [CCO-CYTOSOL]: symbol CIT_c; CHEBI:16947; cas 77-92-9; HMDB HMDB00094; PubChem 31348; KEGG C00158
- coenzyme A [CCO-CYTOSOL]: symbol CO__45__A_c; CHEBI:57287; cas 85-61-0; HMDB HMDB01423; PubChem 25113190; KEGG C00010
- a deaminated amino group donor [CCO-CYTOSOL]: symbol Deaminated__45__Amine__45__Donors_c
- an electron-transfer quinol [CCO-CYTOSOL]: symbol ETR__45__Quinols_c
- an electron-transfer quinone [CCO-CYTOSOL]: symbol ETR__45__Quinones_c
- fumarate [CCO-IN]: symbol FUM_CCO__45__IN; CHEBI:29806; cas 110-17-8; HMDB HMDB00134; PubChem 5460307; KEGG C00122
- fumarate [CCO-CYTOSOL]: symbol FUM_c; CHEBI:29806; cas 110-17-8; HMDB HMDB00134; PubChem 5460307; KEGG C00122
- L-glutamate [CCO-CYTOSOL]: symbol GLT_c; CHEBI:29985; cas 56-86-0; HMDB HMDB00148; PubChem 5460299; KEGG C00025
- glyoxylate [CCO-CYTOSOL]: symbol GLYOX_c; CHEBI:36655; cas 298-12-4; HMDB HMDB00119; PubChem 3614358; KEGG C00048
- (S)-malate [CCO-CYTOSOL]: symbol MAL_c; CHEBI:15589; cas 6915-15-7; HMDB HMDB00156; PubChem 5459792; KEGG C00149
- NAD+ [CCO-CYTOSOL]: symbol NAD_c; CHEBI:57540; cas 53-84-9; HMDB HMDB00902; PubChem 15938971; KEGG C00003
- NADH [CCO-CYTOSOL]: symbol NADH_c; CHEBI:57945; cas 58-68-4; HMDB HMDB01487; PubChem 21604869; KEGG C00004
- NADP+ [CCO-CYTOSOL]: symbol NADP_c; CHEBI:58349; cas 53-59-8; HMDB HMDB00217; PubChem 15938972; KEGG C00006
- NADPH [CCO-CYTOSOL]: symbol NADPH_c; CHEBI:57783; cas 2646-71-1; HMDB HMDB00221; PubChem 15983949; KEGG C00005
- oxaloacetate [CCO-CYTOSOL]: symbol OXALACETIC_ACID_c; CHEBI:16452; cas 328-42-7; HMDB HMDB00223; PubChem 164550; KEGG C00036
- an oxidized ferredoxin [iron-sulfur] cluster [CCO-CYTOSOL]: symbol Oxidized__45__ferredoxins_c
- H+ [CCO-CYTOSOL]: symbol PROTON_c; CHEBI:15378; cas 12408-02-5; HMDB HMDB59597; PubChem 1038; KEGG C00080
- pyruvate [CCO-CYTOSOL]: symbol PYRUVATE_c; CHEBI:15361; cas 127-17-3; HMDB HMDB00243; PubChem 107735; KEGG C00022
- phosphate [CCO-CYTOSOL]: symbol Pi_c; CHEBI:43474; cas 14265-44-2; HMDB HMDB00973; PubChem 3681305
- a reduced ferredoxin [iron-sulfur] cluster [CCO-CYTOSOL]: symbol Reduced__45__ferredoxins_c; CHEBI:17513; KEGG C00138
- succinate [CCO-IN]: symbol SUC_CCO__45__IN; CHEBI:30031; cas 110-15-6; HMDB HMDB00254; PubChem 160419; KEGG C00042
- succinate [CCO-CYTOSOL]: symbol SUC_c; CHEBI:30031; cas 110-15-6; HMDB HMDB00254; PubChem 160419; KEGG C00042
- succinyl-CoA [CCO-CYTOSOL]: symbol SUC__45__COA_c; CHEBI:57292; cas 604-98-8; HMDB HMDB01022; PubChem 45266545; KEGG C00091
- D-threo-isocitrate [CCO-CYTOSOL]: symbol THREO__45__DS__45__ISO__45__CITRATE_c; CHEBI:15562; cas 320-77-4; HMDB HMDB01874; PubChem 5459771; KEGG C00451
- H2O [CCO-CYTOSOL]: symbol WATER_c; CHEBI:15377; cas 7732-18-5; HMDB HMDB02111; PubChem 962; KEGG C00001

Reactions
1. FUMHYDR-RXN: (S)-malate [CCO-CYTOSOL] <=> fumarate [CCO-CYTOSOL] + H2O [CCO-CYTOSOL]
   EC 4.2.1.2, rhea 12463, KEGG R01082
2. MALATE-DEH-RXN: (S)-malate [CCO-CYTOSOL] + NAD+ [CCO-CYTOSOL] <=> oxaloacetate [CCO-CYTOSOL] + NADH [CCO-CYTOSOL] + H+ [CCO-CYTOSOL]
   EC 1.1.1.37, rhea 21435, KEGG R00342
3. 2-OXOGLUTARATE-SYNTHASE-RXN: 2-oxoglutarate [CCO-CYTOSOL] + coenzyme A [CCO-CYTOSOL] + 2 an oxidized ferredoxin [iron-sulfur] cluster [CCO-CYTOSOL] <=> succinyl-CoA [CCO-CYTOSOL] + CO2 [CCO-CYTOSOL] + 2 a reduced ferredoxin [iron-sulfur] cluster [CCO-CYTOSOL] + H+ [CCO-CYTOSOL]
   EC 1.2.7.3, rhea 17300, KEGG R01197
4. RXN-12912: 2-oxoglutarate [CCO-CYTOSOL] + an aminated amino group donor [CCO-CYTOSOL] <=> L-glutamate [CCO-CYTOSOL] + a deaminated amino group donor [CCO-CYTOSOL]
   EC 2.6.1.-
5. ACONITATEHYDR-RXN: cis-aconitate [CCO-CYTOSOL] + H2O [CCO-CYTOSOL] <=> D-threo-isocitrate [CCO-CYTOSOL]
   rhea 22147, KEGG R01900
6. MALSYN-RXN: acetyl-CoA [CCO-CYTOSOL] + H2O [CCO-CYTOSOL] + glyoxylate [CCO-CYTOSOL] => H+ [CCO-CYTOSOL] + (S)-malate [CCO-CYTOSOL] + coenzyme A [CCO-CYTOSOL]
   EC 2.3.3.9, rhea 18182, KEGG R00472
7. CITSYN-RXN: acetyl-CoA [CCO-CYTOSOL] + H2O [CCO-CYTOSOL] + oxaloacetate [CCO-CYTOSOL] => citrate [CCO-CYTOSOL] + coenzyme A [CCO-CYTOSOL] + H+ [CCO-CYTOSOL]
   EC 2.3.3.1, EC 2.3.3.16, rhea 16846, KEGG R00351
8. ACONITATEDEHYDR-RXN: citrate [CCO-CYTOSOL] <=> cis-aconitate [CCO-CYTOSOL] + H2O [CCO-CYTOSOL]
   rhea 10231, KEGG R01325
9. ISOCIT-CLEAV-RXN: D-threo-isocitrate [CCO-CYTOSOL] => glyoxylate [CCO-CYTOSOL] + succinate [CCO-CYTOSOL]
   EC 4.1.3.1, rhea 13248, KEGG R00479
10. ISOCITDEH-RXN: D-threo-isocitrate [CCO-CYTOSOL] + NADP+ [CCO-CYTOSOL] <=> 2-oxoglutarate [CCO-CYTOSOL] + CO2 [CCO-CYTOSOL] + NADPH [CCO-CYTOSOL]
   EC 1.1.1.42, rhea 19632, KEGG R00267
11. PYRUFLAVREDUCT-RXN: pyruvate [CCO-CYTOSOL] + coenzyme A [CCO-CYTOSOL] + 2 an oxidized ferredoxin [iron-sulfur] cluster [CCO-CYTOSOL] <=> acetyl-CoA [CCO-CYTOSOL] + CO2 [CCO-CYTOSOL] + 2 a reduced ferredoxin [iron-sulfur] cluster [CCO-CYTOSOL] + H+ [CCO-CYTOSOL]
   EC 1.2.7.1, rhea 12768, KEGG R01196
12. SUCCCOASYN-RXN: succinate [CCO-CYTOSOL] + coenzyme A [CCO-CYTOSOL] + ATP [CCO-CYTOSOL] <=> succinyl-CoA [CCO-CYTOSOL] + ADP [CCO-CYTOSOL] + phosphate [CCO-CYTOSOL]
   EC 6.2.1.5, rhea 17664, KEGG R00405
13. RXN-14971: an electron-transfer quinone [CCO-CYTOSOL] + succinate [CCO-IN] => an electron-transfer quinol [CCO-CYTOSOL] + fumarate [CCO-IN]
   EC 1.3.5.1, rhea 40524

This is Generated from the BioCyc Pathway/Genome Database Rhodospirillum rubrum ATCC 11170 (SBML model, repository pnnl/Pathway_Controlled_Optimization).